Target: MAT1A
Organism: Homo sapiens
Identifier: Q00266
Protein name: S-adenosylmethionine synthase isoform type-1

Regulation collected from pathway and interaction resources:
- AKT2 (RAC-beta serine/threonine-protein kinase) acts on MAT1A [PhosphoSite; PMID 34349244]
- hsa-miR-485-3p targets the mRNA of MAT1A [miRTarBase; PMID 23241961]
- hsa-miR-495-3p targets the mRNA of MAT1A [miRTarBase; PMID 23241961]
- hsa-miR-664a-3p targets the mRNA of MAT1A [miRTarBase; PMID 23241961]
- Phosphorylation at Ser180 by AKT2 [PhosphoSite]
- Phosphorylation at Thr202 by AKT2 [PhosphoSite]
- Binding partners, no direction known: MAT1A [HINT, HuRI, IntAct; PMID 32496220, 25416956, 32296183]; MAT2A [HINT, HuRI, IntAct; PMID 33961781, 32296183]

Intercellular roles and location: intracellular